Organism: Carboxydothermus hydrogenoformans (strain ATCC BAA-161 / DSM 6008 / Z-2901)

Sub-pathway: L-methionine from S-methyl-5-thio-alpha-D-ribose 1-phosphate
Step 1 of 6: Methylthioribose-1-phosphate isomerase, gene mtnA (CHY_1556), UniProt Q3ABU6, EC 5.3.1.23
  5-(methylsulfanyl)-alpha-D-ribose 1-phosphate = 5-(methylsulfanyl)-D-ribulose 1-phosphate [RHEA:19989]
  Function: Catalyzes the interconversion of methylthioribose-1-phosphate (MTR-1-P) into methylthioribulose-1-phosphate (MTRu-1-P).
  Evidence for the pathway: by sequence model

Pathway: L-methionine biosynthesis via salvage pathway (amino-acid biosynthesis) in Carboxydothermus hydrogenoformans (strain ATCC BAA-161 / DSM 6008 / Z-2901).
